GPR88 (Homo sapiens): relations recorded in Comparative Toxicogenomics Database
Pathway Commons computed the links between genes from records about chemicals. Many just mean that two genes share a chemical or a treatment in the cited papers.

GPR88 is affected by (+)-catechin [PMID 24763279]; 2,3,7,8-tetrachlorodibenzodioxine [PMID 20106945, 26232522, 32109520]; CGP 52608 [PMID 28238834]; Resveratrol [PMID 23557933]; S-(1,2-dichlorovinyl)-L-cysteine [PMID 35811015]; aflatoxin B1 [PMID 20106945, 22100608, 32234424]; benzo[a]pyrene [PMID 21839799, 27901495, 32234424]; cyclosporin A [PMID 20106945]; ifosfamide [PMID 25596134]; lead(0) [PMID 28903495]; lipopolysaccharide [PMID 35811015]; paracetamol [PMID 29067470, 33387578]; perfluorononanoic acid [PMID 32588087]; phenobarbital [PMID 19159669]; sodium arsenite [PMID 29301061].
GPR88 is in a complex with RORA.